# SUPT20H
Organism: Homo sapiens
Modification: acetylation
Protein name: Transcription factor SPT20 homolog

Substrates and sites (the sources may list a subunit or partner of the modifying enzyme):
- H3-3B: Lys10 [SIGNOR; PMID 34811519]; Lys15 [SIGNOR; PMID 34811519]
- H3-4: Lys10 [SIGNOR; PMID 34811519]; Lys15 [SIGNOR; PMID 34811519]
- H3-5: Lys10 [SIGNOR; PMID 34811519]; Lys15 [SIGNOR; PMID 34811519]
- H3-7: Lys10 [SIGNOR; PMID 34811519]; Lys15 [SIGNOR; PMID 34811519]
- H3C13: Lys10 [SIGNOR; PMID 34811519]; Lys15 [SIGNOR; PMID 34811519]
- H3C3: Lys10 [SIGNOR; PMID 34811519]; Lys15 [SIGNOR; PMID 34811519]
- H3Y1: Lys10 [SIGNOR; PMID 34811519]
- H3Y2: Lys10 [SIGNOR; PMID 34811519]